MNXR188828: Thioesterification of suberyl coa for release into cytosol

Reaction: octanedioyl-CoA + H2O = octanedioate + H(+) + CoA
Mass and charge balanced.
Compounds:
- octanedioyl-CoA (MNXM1101921; chebi:76317), C29H43N7O19P3S, charge -5, SMILES CC(C)(COP(=O)([O-])OP(=O)([O-])OC[C@H]1O[C@@H](N2C=NC3=C2N=CN=C3N)[C@H](O)[C@@H]1OP(=O)([O-])[O-])[C@@H](O)C(=O)NCCC(=O)NCCSC(=O)CCCCCCC(=O)[O-]
- H2O (WATER; mnx:WATER), H2O, charge 0, SMILES [H]O[H]
- octanedioate (MNXM12964; chebi:76282), C8H12O4, charge -2, SMILES O=C([O-])CCCCCCC(=O)[O-]
- H(+) (MNXM1; mnx:PROTON), H, charge 1, SMILES [H+]
- CoA (MNXM727276; chebi:57287), C21H32N7O16P3S, charge -4, SMILES CC(C)(COP(=O)([O-])OP(=O)([O-])OC[C@H]1O[C@@H](N2C=NC3=C2N=CN=C3N)[C@H](O)[C@@H]1OP(=O)([O-])[O-])[C@@H](O)C(=O)NCCC(=O)NCCS

The same reaction in each source database:
- BiGG SBCOAACOTx (Thioesterification of suberyl coa for release into cytosol): Coenzyme A + H+ + Suberic acid = H2O H2O + Suberyl-CoA; octadioyl-CoA
- Rhea 40587: octanedioyl-CoA + H2O = octanedioate + CoA + H(+)
- VMH SBCOAACOTx: Water + suberylcoa => h + Coenzyme A + suberic acid
